Organism: Mus musculus
Source: CORUM 5.0

Subunits:
- Cblb
- Egfr
- Sh3kbp1

Complex: Sh3kbp1-Cblb-Egfr complex